Gamma frequency light flicker regulates amyloid precursor protein trafficking for reducing B‐amyloid load in Alzheimer's disease model
Gamma frequency light flicker regulates amyloid precursor protein trafficking for reducing β‐amyloid load in Alzheimer's disease model. Qi Shen, et al. Aging Cell. 2022 Mar;21(3):e13573. PMC8920449, F6

Model shows the potential mechanism by which 40 Hz light flicker reduces Aβ levels. Phosphorylation of APP induced by PKC activation under the treatment of 40 Hz light flicker led to maintained plasma membrane levels of full‐length APP as well as decreased trafficking to endosomes, which ultimately inhibited BACE1 cleavage pathway. Moreover, on the basis of PKC‐induced serine phosphorylation of KCC2, the tyrosine phosphorylation and degradation of KCC2 were further limited by a direct interaction with full‐length APP anchored within the plasma membrane, which contributed to the upregulation of surface GABAA receptor α1 levels. In addition, the increase of ATP caused by 40 Hz light flicker promoted PLC/DAG signaling cascade, which is likely to be involved in the activation of PKC
